# RPL36AL
Organism: Homo sapiens
Identifier: Q969Q0
Protein name: Ribosomal protein eL42-like

Regulation collected from pathway and interaction resources:
NR1I2 (Nuclear receptor subfamily 1 group I member 2) induces transcription of RPL36AL [HTRI, HTRIdb, DoRothEA confidence D; PMID 19129222]

Intercellular roles and location: intracellular